MNXR162858: Triacylglycerol acylhydrolase (14:0/20:5(5Z,8Z,11Z,14Z,17Z)/16:4(6Z,9Z,12Z,15Z))

Reaction: 1,2-Diacyl-sn-glycerol(14:0/20:5(5Z,8Z,11Z,14Z,17Z)) + (6Z,9Z,12Z,15Z)-hexadecatetraenoate (C16:4) = Triacylglycerol (14:0/20:5(5Z,8Z,11Z,14Z,17Z)/16:4(6Z,9Z,12Z,15Z)) + H2O
Not balanced or not checked.

The same reaction in each source database:
- BiGG TAGAH_MYRS_EPA_HDTTE_c (Triacylglycerol acylhydrolase (14:0/20:5(5Z,8Z,11Z,14Z,17Z)/16:4(6Z,9Z,12Z,15Z))): H+ + 1,2-Diacyl-sn-glycerol(14:0/20:5(5Z,8Z,11Z,14Z,17Z)) + (6Z,9Z,12Z,15Z)-hexadecatetraenoate (C16:4) = H2O H2O + Triacylglycerol (14:0/20:5(5Z,8Z,11Z,14Z,17Z)/16:4(6Z,9Z,12Z,15Z))
